Causal activity model. Organism: Homo sapiens.

1. oligosaccharide binding, enabled by LGALS9 [direct assay: PMID 21670307]
   input: P4HB [PMID 21670307]
   occurs in: extracellular region [PMID 20209097]
   part of: positive regulation of T cell migration (part of positive regulation of viral entry into host cell) [PMID 21670307]
   directly positively regulates (+) step 2 (P4HB protein-disulfide reductase activity) [direct assay: PMID 21670307]

2. protein-disulfide reductase activity, enabled by P4HB [direct assay: PMID 21670307]
   occurs in: external side of plasma membrane [PMID 21670307]
   part of: positive regulation of T cell migration (part of positive regulation of viral entry into host cell) [PMID 21670307]

Gene products: LGALS9, P4HB

Model: Regulation of P4HB/PDI enzyme by Galectin/LGALS9 (Human)